# Cell adhesion molecule 4 (gene CADM4, UniProt Q8NFZ8, HMDBP07528, locus 19q13.31); also called IgSF4C, Immunoglobulin superfamily member 4C, NECL-4, Nectin-like protein 4, TSLC1-like protein 2

Organism: Homo sapiens
Location: Membrane; Single-pass type I membrane protein (Potential)
General function: Involved in cell adhesion
Specific function: Involved in the cell-cell adhesion. Has calcium- and magnesium-independent cell-cell adhesion activity. May have tumor- suppressor activity
Domains: I-set (PF07679), V-set (PF07686), C2-set_2 (PF08205)

## Associated metabolites
Calcium; Magnesium

## References
PMID 14702039, PMID 15057824, PMID 11536053, PMID 16261159